Automatic matches of the figure's words to Homo sapiens gene names (unchecked): SOD2, FIS1, MFN1, MFN2, OPA1
Automatic matches of the figure's words to Mus musculus gene names (unchecked): Sod2, Fis1, Mfn1, Mfn2, Opa1

Caption: Overview of piscidin-1 anticancer signaling pathway. Piscidin-1 induces the formation of oxidative damage by accumulating mtROS, inhibiting SOD2, disrupting mitochondrial transmembrane potential (ΔΨm), depleting ATP metabolism, reducing OXPHOS complexes I–V, creating an imbalance in mitochondrial dynamic proteins and disorder in mitochondrial respiration. This leads to mitochondrial dysfunction and the formation of cancer cell apoptosis. Pretreatment with mitoTempo, mtROS scavenger, could rescue the apoptosis induced by piscidin-1.
Paper: Piscidin-1 Induces Apoptosis via Mitochondrial Reactive Oxygen Species-Regulated Mitochondrial Dysfunction in Human Osteosarcoma Cells. Meng-Hsuan Cheng, et al. Sci Rep. 2020;10:5045. PMC7081333, F8
Pathway figure: Piscidin-1 anticancer signaling pathway
